PIPES sesquisodium salt (cpd30709) in ModelSEED biochemistry

Synonyms: 1,4-Piperazinediethanesulfonic acid sesquisodium salt; Piperazine-1,4-bis(2-ethanesulfonic acid) sesquisodium salt

Formed in:
- PIPES sesquisodium salt [inside] <=> PIPES sesquisodium salt [outside] (rxn39125)